Terbutaline
Canis lupus familiaris, Comparative Toxicogenomics Database, MeSH D013726

Effects on cell and tissue processes:
- Terbutaline results in decreased regulation of blood pressure, in Cardiovascular System (PMID 4052188)
- Terbutaline results in increased regulation of heart rate, in Heart (PMID 3399475, 4052188, 6104851)
- Terbutaline results in increased vasodilation, in Coronary Vessels (PMID 3399475)
